Organisms with evidence: Solanum lycopersicum, Vigna aconitifolia, Homo sapiens, Arabidopsis thaliana
Source: PlantCyc 17.0

Reaction steps:
1. L-glutamate + ATP => γ-L-glutamyl 5-phosphate + ADP (EC 2.7.2.11)
   no enzyme is linked to this step in the database
2. γ-L-glutamyl 5-phosphate + NADPH + H+ => L-glutamate 5-semialdehyde + phosphate + NADP+ (EC 1.2.1.41)
   enzyme: glutamate-5-semialdehyde dehydrogenase [Vigna aconitifolia], encoded by G-5881; inhibited by L-proline (competitive), ADP (competitive); evidence: PMID 1384052, 7657626, 9351242, 15032841. Note: The mothbean delta1-pyrroline-5-carboxylate synthetase (P5CS) has both gamma-glutamyl kinase and glutamic-gamma-semialdehyde dehydrogenase activities. The two enzymatic domains correspond to the ProB and ProA proteins of E. coli. The gamma-glutamyl kinase activity of the mothbean P5CS is 50% inhibited by 6 mM proline. The E.coli gamma-glutamyl kinase (ProB) is 30 times more sensitive to proline feedback regulation, which showed a 50% inhibition at 0.2 mM proline. A point mutation that changed the residue 129 of the mothbean P5CS from alanine to phenylalanine significantly reduced the proline feedback inhibition. There are two P5CS genes in the Arabidopsis genome. Both genes are induced by drought, salt and ABA. The two genes are however differentially regulated at tissue level. The AtP5CS1 gene is expressed in non-dividing mature tissues, whereas, the AtP5CS2 gene is mainly expressed in dividing tissues. There are two P5CS genes in Medicago. Measurement of transcripts level of the two genes under normal and salt-stressed conditions indicated that P5CS1 is the housekeeping isoform and that P5CS2 is a stress-specific isoform.
   enzyme: glutamate-5-semialdehyde dehydrogenase [Arabidopsis thaliana], encoded by P5CS1 (AT2G39800); evidence: PMID 1384052, 7657626, 9351242, 15032841. Note: The mothbean delta1-pyrroline-5-carboxylate synthetase (P5CS) has both gamma-glutamyl kinase and glutamic-gamma-semialdehyde dehydrogenase activities. The two enzymatic domains correspond to the ProB and ProA proteins of Escherichia coli. The gamma-glutamyl kinase activity of the mothbean P5CS is 50% inhibited by 6 mM proline. The E.coli gamma-glutamyl kinase (ProB) is 30 times more sensitive to proline feedback regulation, which showed a 50% inhibition at 0.2 mM proline. A point mutation that changed the residue 129 of the mothbean P5CS from alanine to phenylalanine significantly reduced the proline feedback inhibition. There are two P5CS genes in the Arabidopsis genome. Both genes are induced by drought, salt and ABA. The two genes are however differentially regulated at tissue level. The AtP5CS1 gene is expressed in non-dividing mature tissues, whereas, the AtP5CS2 gene is mainly expressed in dividing tissues. There are two P5CS genes in Medicago. Measurement of transcripts level of the two genes under normal and salt-stressed conditions indicated that P5CS1 is the housekeeping isoform and that P5CS2 is a stress-specific isoform.
3. L-glutamate + L-glutamate 5-semialdehyde <=> L-ornithine + 2-oxoglutarate (EC 2.6.1.13)
   no enzyme is linked to this step in the database

Genes (2): G-5881, P5CS1

The pathway described above is: L-ornithine biosynthesis II

Identifier: ARGININE-SYN4-PWY
Pathway class: L-Ornithine Biosynthesis
Linked pathways: L-ornithine -> urea cycle -> nitric oxide biosynthesis II (mammals)
Expected taxonomic range: Viridiplantae; Metazoa
References: PMID 12633501, 8207021, 8761662, 2507357

Summary:
General Background L-ornithine is an amino acid, but it is not a component of proteins nor is it coded for by DNA. In mammals, it plays a role in the urea cycle for the disposal of ammonia where it is synthesized from L-arginine by arginase 1. It is also a precursor of L-arginine synthesis in the urea cycle and nitric oxide biosynthesis II (mammals). The initial steps of ornithine biosynthesis in lower organisms proceeds either via N acetylated intermediates or the use of a dedicated carrier protein to protect the intermediates. This is presumed to prevent the spontaneous cyclization of glutamate derivatives, which leads to proline biosynthesis [PMID 12633501]. Indeed in mammals, L-glutamate-5-semialdehyde can spontaneously cyclize to (S)-1-pyrroline-5-carboxylate, an intermediate in L-proline biosynthesis I. In lower organisms that lack the nitric oxide biosynthesis II (mammals) and urea cycle, ornithine participates in the de novo biosynthesis of L-arginine. About this Pathway This pathway describes the de novo biosynthesis of L-ornithine from 2-oxoglutarate which occurs in the mitochondria. L-glutamate is formed from 2-oxoglutarate within the mitochondrial matrix by the mitochondrial glutamate dehydrogenases [PMID 8207021]. L-glutamate is then converted to L-glutamate-5-semialdehyde by mitochondrial δ-1-pyrroline-5-carboxylate synthase [PMID 8761662]. The conversion of L-glutamate-5-semialdehyde to L-ornithine occurs within the mitochondrial lumen by ornithine aminotransferase [PMID 2507357]. At this point, L-ornithine can enter either nitric oxide biosynthesis II (mammals) or urea cycle to synthesize L-arginine.
